pathway: Caprolactam degradation

ModelSEED model template for microbial. Each reaction is followed by the functional roles that bring it into a model.

H2O + Cylamic acid <=> Sulfate + Cyclohexanamine (rxn01866; conditional)
H2O + O2 + Cyclohexanamine <=> NH3 + H2O2 + Cyclohexanone (rxn01600; conditional)
NADH + H+ + Cyclohexanone <=> NAD + Hexalin (rxn01597; conditional)
  requires: cyclohexanol dehydrogenase (EC 1.1.1.245) OR aryl-alcohol dehydrogenase (EC 1.1.1.90)
NAD + trans-1,2-Cyclohexanediol <=> NADH + H+ + 2-Hydroxycyclohexan-1-one (rxn02348; conditional)
  requires: cyclohexane-1,2-diol dehydrogenase (EC 1.1.1.174)
NAD + 2-Hydroxycyclohexan-1-one <=> NADH + H+ + Cyclohexan-1,2-dione (rxn02347; conditional)
  requires: cyclohexane-1,2-diol dehydrogenase (EC 1.1.1.174)
H+ + 6-Oxohexanoate <=> H2O + Cyclohexan-1,2-dione (rxn03456; conditional)
H2O + epsilon-Caprolactam <=> Epsilcapramine (rxn03657; conditional)
2-Oxoglutarate + Epsilcapramine <=> L-Glutamate + 6-Oxohexanoate (rxn03797; conditional)
H2O + NADP + 6-Oxohexanoate <=> NADPH + 2 H+ + Adipate (rxn03455; conditional)
  requires: 6-oxohexanoate dehydrogenase (EC 1.2.1.63)
ATP + CoA + Adipate <=> PPi + AMP + Adipyl-CoA (rxn04753; conditional)
N-Cyclohexylformamide <=> H2O + Cyclohexyl isocyanide (rxn04023; conditional)
NAD + cis-Cyclohexane-1,2-diol <=> NADH + H+ + 2-Hydroxycyclohexan-1-one (rxn04471; conditional)
  requires: cyclohexane-1,2-diol dehydrogenase (EC 1.1.1.174)
NADPH + O2 + H+ + 2-Hydroxycyclohexan-1-one <=> H2O + NADP + 1-Oxa-2-oxo-3-hydroxycycloheptane (rxn04472; conditional)
H2O + N-Cyclohexylformamide <=> Formate + Cyclohexanamine (rxn04749; conditional)
FAD + Adipyl-CoA <=> FADH2 + 5-Carboxy-2-pentenoyl-CoA (rxn04752; conditional)
NADH + O2 + H+ + Cyclohexane <=> H2O + NAD + Hexalin (rxn04754; conditional)
NADPH + O2 + H+ + Cyclohexanone <=> H2O + NADP + 2-Oxepanone (rxn01598; conditional)
H2O + 2-Oxepanone <=> H+ + 6-Hydroxyhexanoate (rxn02663; conditional)
NADP + 6-Hydroxyhexanoate <=> NADPH + H+ + 6-Oxohexanoate (rxn03546; conditional)
  requires: alcohol dehydrogenase (NADP+) (EC 1.1.1.2)
NAD + 6-Hydroxyhexanoate <=> NADH + H+ + 6-Oxohexanoate (rxn03595; conditional)
  requires: 6-hydroxyhexanoate dehydrogenase (EC 1.1.1.258)